A KEGG ortholog group

[Reactions catalysed]
* S-Adenosyl-L-methionine + Precorrin 2 <=> S-Adenosyl-L-homocysteine + Precorrin 3A + H+ (R03948)
* S-Adenosyl-L-methionine + Precorrin 3B <=> S-Adenosyl-L-homocysteine + Precorrin 4 (R05180)
* Cobalt-sirohydrochlorin + S-Adenosyl-L-methionine <=> Cobalt-factor III + S-Adenosyl-L-homocysteine (R05808)
* Cobalt-precorrin 3 + S-Adenosyl-L-methionine <=> Cobalt-precorrin 4 + S-Adenosyl-L-homocysteine (R05809)

[Pathways]
* Porphyrin metabolism (map00860)
* Metabolic pathways (map01100)
* Biosynthesis of cofactors (map01240)

[Modules]
* Cobalamin biosynthesis, aerobic, uroporphyrinogen III => precorrin 2 => cobyrinate a,c-diamide (M00925)

[Functional classification]
* Enzymes > 2. Transferases > 2.1  Transferring one-carbon groups > 2.1.1  Methyltransferases > 2.1.1.130  precorrin-2 C20-methyltransferase
* Enzymes > 2. Transferases > 2.1  Transferring one-carbon groups > 2.1.1  Methyltransferases > 2.1.1.131  precorrin-3B C17-methyltransferase

Name of this ortholog: precorrin-2 C20-methyltransferase / precorrin-3B C17-methyltransferase
KEGG ortholog K13540
Symbol: cobIJ
EC: 2.1.1.130, 2.1.1.131

[Genes in model organisms]
* Mycobacterium tuberculosis H37Rv: cobIJ

[Cross-references]
* COG: COG2243 COG1010
* GO: 0030788 0030789
